Class: ligand-gated ion channel

Ligands:
- Approved drug: nicotine (agonist; pKi 5.8; human; α3β4; PMID 32026697)
- Approved drug: varenicline (agonist; pKi 7.4; human; α3β4; PMID 32026697)
- Approved drug: atracurium (antagonist; pIC50 7.9-9.1; human; PMID 16931985)
- Approved drug: mecamylamine (channel blocker, non-selective; pIC50 6.4; human; α3β4)
- Approved drug: mecamylamine (channel blocker, non-selective; pIC50 5.1; human; α3β2)
- [125I]epibatidine (agonist, full agonist; pKd 9.6; human; α3β4)
- [125I]epibatidine (agonist, full agonist; pKd 9.5-9.5; rat; α3β4)
- [125I]epibatidine (agonist, full agonist; pKd 10.5-10.9; rat; α3β2)
- [125I]epibatidine (agonist, full agonist; pKd 11.1; human; α3β2)
- [3H]cytisine (agonist, full agonist; human)
- [3H]epibatidine (agonist, full agonist; pKd 11.1; human; α3β2)
- [3H]epibatidine (agonist, full agonist; pKd 10.5-10.9; rat; α3β2)
- [3H]epibatidine (agonist, full agonist; pKd 9.5-9.5; rat; α3β4)
- [3H]epibatidine (agonist, full agonist; pKd 9.6; human; α3β4)
- α-conotoxin AuIB (antagonist, selective; human; α3β4)
- α-conotoxin MII (antagonist, selective; human; α3β2)
- α-conotoxin PnIA (antagonist, selective; human; α3β2)
- α-conotoxin TxIA (antagonist, selective; human; α3β2)
- α-conotoxin-GIC (antagonist, selective; human; α3β2)
- A-867744 (channel blocker, non-selective; human; α3β4; PMID 19389923)
- NS1738 (channel blocker, non-selective; human; α3β4; PMID 17625074)
- hexamethonium (channel blocker, non-selective; human; α3β4)
- hexamethonium (channel blocker, non-selective; human; α3β2)

Rank order of potency: α3β2: DHβE (KB = 1.6 μM, IC50 = 2.0 μM), tubocurarine (KB = 2.4 μM); α3β4: DHβE (KB = 19 μM, IC50 = 26 μM), tubocurarine (KB = 2.2 μM) (None)

Target: nicotinic acetylcholine receptor α3 subunit
Family: Nicotinic acetylcholine receptors  (nACh)
Genes: human CHRNA3; mouse Chrna3; rat Chrna3